hsa-miR-3650
Homo sapiens, miRTarBase

Content: experimentally tested microRNA to target interactions; genes are those of the organism named

Weak evidence from HITS-CLIP, PMID 21572407 (2):
KCNK12, ST3GAL1

Weak evidence from HITS-CLIP, PMID 23313552 (4):
ASH1L KRR1 NFIC APOL6

Weak evidence from HITS-CLIP, PMID 23824327 (20):
TSPAN6, LRRC3C, MYLK3, ZDHHC20, ZNF48, SACK1C, PGBD4, KLK2, RPS6KA5, GINM1, TSPAN14, EN2, METTL27, PHLDA3, SLC25A36, YIPF5, TXNL4B, PDLIM3, SLC16A5, EEA1

Weak evidence from HITS-CLIP, PMID 24906430 (24):
- BCAS1 (brain enriched myelin associated protein 1)
- BDH1 (3-hydroxybutyrate dehydrogenase 1)
- CARNS1 (carnosine synthase 1)
- CDK15 (cyclin dependent kinase 15)
- CYP7B1 (cytochrome P450 family 7 subfamily B member 1)
- DIPK1C (divergent protein kinase domain 1C)
- DRC5 (dynein regulatory complex subunit 5)
- FAM117B (family with sequence similarity 117 member B)
- GLI2 (GLI family zinc finger 2)
- IGLON5 (IgLON family member 5)
- KCNQ5 (potassium voltage-gated channel subfamily Q member 5)
- LPP (LIM domain containing preferred translocation partner in lipoma)
- MAPK10 (mitogen-activated protein kinase 10)
- MARCHF4 (membrane associated ring-CH-type finger 4)
- NR2E1 (nuclear receptor subfamily 2 group E member 1)
- ONECUT3 (one cut homeobox 3)
- PRKCB (protein kinase C beta)
- PTCHD1 (patched domain containing 1)
- PYGO1 (pygopus family PHD finger 1)
- SPATA6 (spermatogenesis associated 6)
- SPRY4 (sprouty RTK signaling antagonist 4)
- SSX2 (SSX family member 2)
- SSX2B (SSX family member 2B)
- TMEM130 (transmembrane protein 130)

Weak evidence from HITS-CLIP, PMID 27418678 (9):
KIAA1549L, MAF, MAP2, MPEG1, MYO5A, RPH3A, SLC31A1, TMEM151B, TNIP3

Weak evidence from HITS-CLIP, PMID 28735896 (2):
LAD1, PCK1

Weak evidence from Microarray, PMID 28393453 (1):
SGK1

Weak evidence from PAR-CLIP, HITS-CLIP, PMID 21572407 (1):
DBT

Weak evidence from PAR-CLIP, PMID 20371350 (7):
CTSE, DCAF8, KANSL1L, PLEKHA1, RNF152, SLC23A1, ZBED3

Weak evidence from PAR-CLIP, PMID 21572407 (11):
- ACP1 (acid phosphatase 1)
- GPBP1L1 (GC-rich promoter binding protein 1 like 1)
- IVNS1ABP (influenza virus NS1A binding protein)
- MBNL3 (muscleblind like splicing regulator 3)
- PPM1L (protein phosphatase, Mg2+/Mn2+ dependent 1L)
- RBM38 (RNA binding motif protein 38)
- RHOC (ras homolog family member C)
- SELENOH (selenoprotein H)
- SLC2A5 (solute carrier family 2 member 5)
- TOR1AIP2 (torsin 1A interacting protein 2)
- TPD52 (tumor protein D52)

Weak evidence from PAR-CLIP, PMID 22012620 (6):
AP4S1, MTRNR2L11, NUP93, PORCN, ABHD15, HMGA1

Weak evidence from PAR-CLIP, PMID 22100165 (1):
- CASS4 (Cas scaffold protein family member 4)

Weak evidence from PAR-CLIP, PMID 23446348 (10):
NCAPD2 RPP14 ACTG1 PFN2 PDRG1 MAPK1IP1L CSTF1 MIPOL1 SF3B3 GSG1

Weak evidence from PAR-CLIP, PMID 23592263 (34):
- AGAP9 (ArfGAP with GTPase domain, ankyrin repeat and PH domain 9)
- RAD23B (RAD23 nucleotide excision repair protein B)
- KIF13A (kinesin family member 13A)
- HASPIN (histone H3 associated protein kinase)
- XKR4 (XK related 4)
- CCNT1 (cyclin T1)
- SLC35F1 (solute carrier family 35 member F1)
- CDKL1 (cyclin dependent kinase like 1)
- NDUFA11 (NADH:ubiquinone oxidoreductase subunit A11)
- DENND5B (DENN domain containing 5B)
- SEC22C (SEC22 homolog C, vesicle trafficking protein)
- MKNK2 (MAPK interacting serine/threonine kinase 2)
- IFITM1 (interferon induced transmembrane protein 1)
- WSB1 (WD repeat and SOCS box containing 1)
- LHPP (phospholysine phosphohistidine inorganic pyrophosphate phosphatase)
- TMEM43 (transmembrane protein 43)
- EFNB1 (ephrin B1)
- LIX1L (limb and CNS expressed 1 like)
- TXLNA (taxilin alpha)
- FAM217B (family with sequence similarity 217 member B)
- REL (REL proto-oncogene, NF-kB subunit)
- CHAC1 (ChaC glutathione specific gamma-glutamylcyclotransferase 1)
- MRPL52 (mitochondrial ribosomal protein L52)
- ATP13A4 (ATPase 13A4)
- COLGALT1 (collagen beta(1-O)galactosyltransferase 1)
- ICMT (isoprenylcysteine carboxyl methyltransferase)
- TASOR (transcription activation suppressor)
- NRAS (NRAS proto-oncogene, GTPase)
- AKAP5 (A-kinase anchoring protein 5)
- G6PC1 (glucose-6-phosphatase catalytic subunit 1)
- CABP4 (calcium binding protein 4)
- TNFSF14 (TNF superfamily member 14)
- STIM1 (stromal interaction molecule 1)
- HHIPL1 (HHIP like 1)

Weak evidence from PAR-CLIP, PMID 26701625 (7):
FOXK1, MYH9, NACC1, GTF3C1, FKBP8, ZC3H4, P4HB

Weak evidence from PAR-CLIP, PMID 27292025 (16):
- GRSF1 (G-rich RNA sequence binding factor 1)
- RPL23A (ribosomal protein L23a)
- TMEM184B (transmembrane protein 184B)
- RAB5B (RAB5B, member RAS oncogene family)
- ZNF394 (zinc finger protein 394)
- TFDP2 (transcription factor Dp-2)
- COQ7 (coenzyme Q7, hydroxylase)
- CACNG8 (calcium voltage-gated channel auxiliary subunit gamma 8)
- MIMS2 (mitochondrial inner membrane structural 2)
- PLAGL2 (PLAG1 like zinc finger 2)
- MCFD2 (multiple coagulation factor deficiency 2, ER cargo receptor complex subunit)
- ORC1 (origin recognition complex subunit 1)
- DCP1A (decapping mRNA 1A)
- DSN1 (DSN1 component of MIS12 kinetochore complex)
- TIMM50 (translocase of inner mitochondrial membrane 50)
- MOGAT3 (monoacylglycerol O-acyltransferase 3)
